Current understanding of leucine‐rich repeat‐containing G protein‐coupled receptors (LGRs) as auxiliary receptors in the Wnt pathway
LGRs in Skeletal Tissues: An Emerging Role for Wnt‐Associated Adult Stem Cell Markers in Bone. Laura Doherty, et al. JBMR Plus. 2020 Jul;4(7):e10380. PMC7340442, F2

Current understanding of leucine‐rich repeat‐containing G protein‐coupled receptors (LGRs) as auxiliary receptors in the Wnt pathway. (A) In the absence of R‐spondins, the ubiquitination complex ZNRF3/RNF43 targets Fzd for degradation, removing receptor binding sites for Wnt ligands. The destruction complex is free to phosphorylate β‐catenin, preventing β‐catenin entry into the nucleus and leading to attenuated Wnt signaling. (B) R‐spondins bind to LGRs and sequester the ubiquitination complex ZNRF3/RNF43. This results in longer cell surface residence of Fzd, and in the presence of Wnt ligands, the destruction complex is deactivated. Free from phosphorylation and degradation, β‐catenin can enter the nucleus to bind TCF/LEF, driving the transcription of Wnt target genes and enhancing Wnt signaling.

Possible Mus musculus genes, matched automatically to the figure's text: Lrp6, Lrp5, lgr
